Scheme about the central role of erianin in ferroptosis induction and migration inhibition
Baicalin Induces Apoptosis and Suppresses the Cell Cycle Progression of Lung Cancer Cells Through Downregulating Akt/mTOR Signaling Pathway. Xinbing Sui, et al. Front Mol Biosci. 2020;7:602282. PMC7876332, F7

A scheme about the central role of erianin in ferroptosis induction and migration inhibition. Baicalin exerted its anticancer activity through inducing apoptosis, inhibiting cell proliferation, and blocking cell cycle G1-S transition in lung cancer cells in lung cancer cells.

Possible Homo sapiens genes, matched automatically to the figure's text: MTOR, BAX, CDK4, CDK2
